CLIP1: innate immunity interactions
Curated in InnateDB. Organism: Homo sapiens.

- CLIP1 interacts with MTOR (phosphorylation reaction). in-gel kinase assay, kidney cell line, PMID 12231510
- MTOR interacts with CLIP1 (physical association). coimmunoprecipitation, kidney cell line, PMID 12231510; affinity chromatography technology, PMID 12231510